N-acyl-15-methylhexadecasphinganine (cpd40263) in ModelSEED biochemistry

formula C18H36NO3R, charge 0; SMILES *C(=O)N[C@@H](CO)[C@H](O)CCCCCCCCCCCC(C)C

Synonyms: N-acyl-15-methylhexadecadihydrosphingosine

ChEBI 70845

Formed in:
- C26-CoA + 15-methylhexadecasphinganine <=> CoA + H+ + N-acyl-15-methylhexadecasphinganine (rxn50288)
Consumed in:
- O2 + 2 H+ + Donor-H2 + N-acyl-15-methylhexadecasphinganine <=> 2 H2O + Sulfur-Acceptors + N-acyl-15-methylhexadecasphing-4-enine (rxn50299)
- H2O + H+ + N-acyl-15-methylhexadecasphinganine <=> a carboxylate + 15-methylhexadecasphinganine (rxn50305)
- NADPH + O2 + H+ + N-acyl-15-methylhexadecasphinganine <=> H2O + NADP + N-acyl-4-hydroxy-15-methylhexadecasphinganine (rxn50322)